Candidate Homo sapiens genes, from OCR of the figure and alias matching: DHFR, MTR, MTRR, GNMT, HEY

Caption: Overview of folate-homocysteine metabolism pathway and possible causes of folate deficiency. Humans can obtain folate from food or food supplements, FA and 5-Me-THF. Folates from food are polyglutamates and have to be hydrolized to monoglutamates in the intestine prior to absorption by the enzyme GCPII. FA and 5-Me-THF are absorbed directly without modification. Dietary folate and FA also need enzymatic activation; after entry through receptors in the cell membrane, folates are polyglutamated by FPGS and reduced to DHF and THF by DHFR. The latter enters the folate cycle (violet), which includes numerous other enzymes, MTHFD1, MTHFR, MTR, and MTRR, and is tightly connected to the methionine cycle (green), where homocysteine is re-methylated back to methionine. FOL-PG folate polyglutamate, GCPII glutamate carboxypeptidase II, FOL-MG folate monoglutamate, FA folic acid, SLC19A1 reduced folate carrier protein, FPGS folylpolyglutamate synthase, DHFR dihydrofolate reductase, DHF dihydrofolate, THF tetrahydrofolate, MTHFD1 methylenetetrahydrofolate dehydrogenase 1, MTHFR 5,10-methylenetetrahydrofolate reductase, MTRR methionine synthase reductase, MTR methionine synthase, B12 vitamin B12, Met methionine, MAT methionine adenosyltransferase, SAM S-adenosylmethionine, GNMT glycine N-methyltransferase, DNMT3B DNA methyltransferase 3 beta, SAH S-adenosylhomocysteine, SAHH S-adenosylhomocysteine hydrolase, Hcy homocysteine, RBC red blood cell.
Paper: Folate Insufficiency Due to MTHFR Deficiency Is Bypassed by 5-Methyltetrahydrofolate. Maša Vidmar Golja, et al. J Clin Med. 2020 Sep;9(9):2836. PMC7564482, F1
Pathway figure: Folate-homocysteine metabolism pathway and possible causes of folate deficiency
